STING pathway activation with agonist delivery strategies
Emerging IO checkpoints in gastrointestinal oncology. Alireza Tojjari, et al. Front Immunol. 2025;16(NA). PMC12328307, F2

STING pathway activation with agonist delivery strategies. This schematic illustrates activation of the cGAS–STING axis in dendritic cells by (1) tumor-derived cytosolic dsDNA via cGAS conversion to 2′3′-cGAMP and (2) synthetic STING agonists delivered intratumorally, in polymeric nanoparticles, or in liposomal vesicles. Agonist binding induces STING translocation to the Golgi, recruitment of TBK1 and IKK, phosphorylation of IRF3, and NF-κB activation. The resulting type I interferon and pro-inflammatory cytokine production drive DC maturation and CD8+ T-cell priming. Clinical translation remains challenging due to inefficient agonist delivery and systemic toxicity
